Klc3 (MGI:MGI:1277971)
GO-CAM causal activity model. Organism: Mus musculus.

Annotated activities:
- Klc3 has kinesin binding [direct assay: PMID 11319135]
- Klc3 has microtubule binding [direct assay: PMID 11319135]
- Klc3 acts causally upstream of or within axo-dendritic transport [mutant phenotype: PMID 16301330]
- Klc3 acts causally upstream of or within intraciliary transport [author statement supported by traceable reference: PMID 11319135]
- Klc3 has protein binding; input Kif5c [physical interaction: PMID 11319135]
- Klc3 has protein binding; input Crocc [physical interaction: PMID 16018997]
Other statements:
- Klc3 (located in ciliary rootlet) [direct assay: PMID 16018997]
- Klc3 (located in cytoplasm) [direct assay: PMID 16018997]
- Klc3 (located in motile cilium (part of sperm)) [direct assay: PMID 11319135]
- Klc3 (located in neuron projection) [direct assay: PMID 16301330]